Molecular mechanisms of LPS bacterial interaction with dental stem cells
Dental Stem Cells and Lipopolysaccharides: A Concise Review. Beatriz A. Rodas-Junco, et al. Int J Mol Sci. 2024 Apr;25(8). PMC11049850, F3

Molecular mechanisms of LPS bacterial interaction with dental stem cells. Binding of LPS induces dimerization of two TLR4-MD2 units, and dimerization of the TLR4-MD2 complex signals physiological recognition of LPS. The lipid A component is responsible for LPS binding to MD2. The resulting complex then binds to TLR4 and triggers a signaling cascade leading to the production and secretion of pro-inflammatory cytokines that activate to NF-kβ pathway, Wnt/β-catenin pathway, and MAPK. These events accumulate pro-inflammatory signaling in DTSCs and surrounding causes, and decreased differentiation. The NF-kβ signaling pathway may have a dual effect on DTSCs, they may inhibit osteogenic differentiation or induce the activation of genes involved in odontogenic differentiation such as DMP-1 and DSP. On the other hand, the Wnt/β-catenin signaling pathway promotes osteogenic differentiation and the expression of odontogenic genes. In both pathways, the production of pro-inflammatory cytokines, such as IL-6, IL-1, TNF-α, and Wnt5a, is triggered. DTSCs, dental tissue-derived mesenchymal stem cells; LPS, lipopolysaccharide; MAPK, mitogen-activated protein kinase; MyD88, myeloid differentiation factor 88; NF-kβ, nuclear factor kappa beta; PM, plasma membrane; receptor activator of NF-kβ; RNKL, Receptor activator of NF-kβligand; TGF-β2, transforming growth factor beta2; TLR, toll-like receptor; Wnt5a, Wnt Family Member 5A

Candidate Homo sapiens genes, from OCR of the figure and alias matching: TLR4, MYD88, DMP1, DSP, IL6
